Regulated entity: TGFB3
Type: protein
Organism: Homo sapiens
Identifier: P10600
Protein name: Transforming growth factor beta-3 proprotein

Curated causal relations that act on it:
Av/b6 integrin (complex: ITGAV, ITGB6) up-regulates the activity of TGFB3 by binding.
  Evidence (PMID 21900405; Homo sapiens): TGF-β ACTIVATION BY RGD-BINDING INTEGRINS. Particularly strong evidence indicates that the integrins αvβ6 and αvβ8 are physiologically direct activators of TGF-β1 and TGF-β3. Activation requires the cytoplasmic domain of β6 and a functional actin cytoskeleton, suggesting that force generated by the actin cytoskeleton and transmitted via αvβ6 to LAP is required for activation.

TGFB3 (Transforming growth factor beta-3 proprotein) up-regulates TGFB3 by binding.
  Evidence (PMID 16885528; Homo sapiens): The active form of tgf-b is a dimer stabilized by hydrophobic interactions and usually further strengthened by an intersubunit disulfide bridge

FOXE1 (Forkhead box protein E1) increases the expression of TGFB3 by transcriptional regulation (indirect).
  Evidence (PMID 21177256; Mus musculus): The MSX1 and TGF-β3 up-regulation in response to FOXE1 at both transcriptional and translational levels and the recruitment of FOXE1 to specific binding motifs, together with the transactivation of the promoters of these genes, indicate that MSX1 and TGF-β3 are direct FOXE1 targets.